# BAFF
Organism: Homo sapiens
Source: CellChatDB complex, pathway

Members (4):
TNFRSF13B, TNFRSF13C, TNFRSF17, TNFSF13B